EC 1.2.1.104: pyruvate dehydrogenase system (BRENDA) (part 2 of 5)

Wais, U.; Gillmann, U.; Ullrich, J. Isolation and characterization of pyruvate dehydrogenase complex from brewer's yeast (1973), Hoppe-Seyler's Z. Physiol. Chem., 345, 1378-1388.
Organisms: Saccharomyces pastorianus
Cofactors: thiamine diphosphate
Metals and ions: Mg2+
Inhibitors (-): 2-p-Toluidinonaphthalene-6-sulfonate; glyoxylate
Ki: 0.0006 mM for 2-p-Toluidinonaphthalene-6-sulfonate (assay with whole enzyme complex, competitive inhibition); 0.3 mM for glyoxylate (assay with whole enzyme complex, competitive inhibition)
Post-translational modification: not regulated by phosphorylation/dephosphorylation
Subunits: monomer (1 * 100000, SDS-PAGE)
Molecular weight: 100000 Da (1 * 100000, SDS-PAGE)
pH optimum: value for pyruvate dehydrogenase complex: 7.7

Hirabayashi, T.; Harada, T. Isolation and properties of a pyruvate dehydrogenase complex from the yeast Hansenula miso (1972), J. Biochem., 71, 797-804.
Organisms: Hansenula miso
Natural substrates and products: pyruvate + lipoamide -> S-acetyldihydrolipoamide + CO2 (in overall reaction of pyruvate dehydrogenase complex, pyruvate can be replaced by 2-ketobutyrate); pyruvate + lipoamide -> S-acetyldihydrolipoamide + CO2 (low reactivity with 2-ketovalerate); pyruvate + lipoamide -> S-acetyldihydrolipoamide + CO2 (additional reactions of complex, e. g. reduction of K3Fe(CN)6)
Cofactors: thiamine diphosphate
Purification: pyruvate dehydrogenase complex, composed of EC 1.2.4.1, EC 2.3.1.12, EC 1.8.1.4

Harding, R.W.; Caroline, D.F.; Wagner, R.P. The pyruvate dehydrogenase complex from the mitochondrial fraction of Neurospora crassa (1970), Arch. Biochem. Biophys., 138, 653-661.
Organisms: Neurospora crassa
Natural substrates and products: pyruvate + lipoamide -> S-acetyldihydrolipoamide + CO2 (in overall reaction of pyruvate dehydrogenase complex, pyruvate can be replaced by 2-ketobutyrate); pyruvate + lipoamide -> S-acetyldihydrolipoamide + CO2 (additional reactions of complex, e. g. reduction of K3Fe(CN)6)
Cofactors: thiamine diphosphate
Metals and ions: Mg2+ (no requirement)
Inhibitors (-): citrate (0.25 mM, 29% inhibition, 50.0 mM, 87% inhibition); MgATP2-
KM: 0.017 mM for pyruvate (similar values)
pH optimum: value for pyruvate dehydrogenase complex: 8.0-9.0

Guest, J.R.; Darlison, M.G.; Spencer, M.E.; Stephens, P.E. Cloning and sequence analysis of the pyruvate and 2-oxoglutarate dehydrogenase complex genes of Escherichia coli (1984), Biochem. Soc. Trans., 12, 220-223.
Organisms: Escherichia coli
Subunits: dimer (2 * 99474, calculation from nucleotide sequence)
Molecular weight: 99474 Da (2 * 99474, calculation from nucleotide sequence)

Millar, A.H.; Knorpp, C.; Leaver, C.J.; Hill, S.A. Plant mitochondrial pyruvate dehydrogenase complex: purification and identification of catalytic components in potato (1998), Biochem. J., 334, 571-576.
Organisms: Solanum tuberosum
Protein: P52903 (cv. romano)
Localisation: mitochondrion
Source tissue: tuber
Subunits: tetramer (alpha2,beta2, 1 * 43000 + 1 * 41000 + 2 * 37000, SDS-PAGE)
Molecular weight: 37000 Da (alpha2,beta2, 1 * 43000 + 1 * 41000 + 2 * 37000, SDS-PAGE); 41000 Da (alpha2,beta2, 1 * 43000 + 1 * 41000 + 2 * 37000, SDS-PAGE); 43000 Da (alpha2,beta2, 1 * 43000 + 1 * 41000 + 2 * 37000, SDS-PAGE)
Purification: pyruvate dehydrogenase complex, composed of EC 1.2.4.1, EC 2.3.1.12, EC 1.8.1.4

Witzmann, S.; Bisswanger, H. The pyruvate dehydrogenase complex from thermophilic organisms: thermal stability and re-association from the enzyme components (1998), Biochim. Biophys. Acta, 1385, 341-352.
Organisms: Geobacillus stearothermophilus, Thermus thermophilus, [Bacillus] caldolyticus
Activators (+): GTP (1-10 mM, slight activation) [[Bacillus] caldolyticus]
Inhibitors (-): GTP (5 mM, about 50% inhibition after 3 h) [Geobacillus stearothermophilus]; MgATP2- (5 mM, about 70% inhibition after 3 h) [Geobacillus stearothermophilus]
Post-translational modification: not regulated by phosphorylation/dephosphorylation [Geobacillus stearothermophilus]
Subunits: x * 100000, SDS-PAGE [Thermus thermophilus]; tetramer (alpha2,beta2, 2 * 42000 + 2 * 36000, SDS-PAGE, calculated from gene sequence) [Geobacillus stearothermophilus]
Molecular weight: 36000 Da (alpha2,beta2, 2 * 42000 + 2 * 36000, SDS-PAGE, calculated from gene sequence) [Geobacillus stearothermophilus]; 42000 Da (alpha2,beta2, 2 * 42000 + 2 * 36000, SDS-PAGE, calculated from gene sequence) [Geobacillus stearothermophilus]; 100000 Da (x * 100000, SDS-PAGE) [Thermus thermophilus]
Thermal stability: 60 °C (pyruvate dehydrogenase complex, no loss of activity after 50 min) [Geobacillus stearothermophilus]; 72 °C (pyruvate dehydrogenase, complete loss of activity) [Geobacillus stearothermophilus]; 84 °C (pyruvate dehydrogenase) [[Bacillus] caldolyticus]
Purification: pyruvate dehydrogenase can be resolved from complex by incubation with 8 M urea, 4 M guanidinium chloride, 100 mM glycine/NaOH, pH 9.0 followed by gel filtration [Thermus thermophilus]
Renaturation: no reconstitution of whole complex, pyruvate dehydrogenase subunit regains some activity after separation from complex in the presence of chaperonins and ATP/MgCl2 [Geobacillus stearothermophilus]

Neveling, U.; Klasen, R.; Bringer-Meyer, S.; Sahm, H. Purification of the pyruvate dehydrogenase multienzyme complex of Zymomonas mobilis and identification and sequence analysis of the corresponding genes (1998), J. Bacteriol., 180, 1540-1548.
Organisms: Zymomonas mobilis
Specific activity: 0.12 µmol/min/mg
Subunits: dimer (alpha2,beta2, 2 * 38000 + 2 * 56000, SDS-PAGE, N-terminal amino acid sequencing); tetramer
Molecular weight: 38000 Da (alpha2,beta2, 2 * 38000 + 2 * 56000, SDS-PAGE, N-terminal amino acid sequencing); 56000 Da (alpha2,beta2, 2 * 38000 + 2 * 56000, SDS-PAGE, N-terminal amino acid sequencing)

Thelen, J.J.; Miernyk, J.A.; Randall, D.D. Partial purification and characterization of the maize mitochondrial pyruvate dehydrogenase complex (1998), Plant Physiol., 116, 1443-1450.
Organisms: Zea mays
Post-translational modification: side-chain modification (inactivated by phosphorylation)
Subunits: dimer (alpha2,beta2, 2 * 43000 + 2 * 40000, SDS-PAGE, immunoblotting)
Molecular weight: 40000 Da (alpha2,beta2, 2 * 43000 + 2 * 40000, SDS-PAGE, immunoblotting); 43000 Da (alpha2,beta2, 2 * 43000 + 2 * 40000, SDS-PAGE, immunoblotting)

Jones, D.D.; Horne, H.J.; Reche, P.A.; Perham, R.N. Structural determinants of post-translational modification and catalytic specificity for the lipoyl domains of the pyruvate dehydrogenase multienzyme complex of Escherichia coli (2000), J. Mol. Biol., 295, 289-306.
Organisms: Escherichia coli
Substrates and products: pyruvate + lipoyl domain <=> acetylated lipoyl domain + CO2
KM: 0.02 mM for lipoyl domain

Fast, N.M.; Keeling, P.J. Alpha and beta subunits of pyruvate dehydrogenase E1 from the microsporidian Nosema locustae: mitochondrion-derived carbon metabolism in microsporidia (2001), Mol. Biochem. Parasitol., 117, 201-209.
Organisms: Antonospora locustae
Protein: microsporidia, uncertain whether pyruvate dehydrogenase is used in acetyl-CoA synthesis and whether the entire pyruvate dehydrogenase complex is present in microsporidia

Liu, S.; Gong, X.; Yan, X.; Peng, T.; Baker, J.C.; Li, L.; Robben, P.M.; Ravindran, S.; Andersson, L.A.; Cole, A.B.; Roche, T.E. Reaction Mechanism for Mammalian Pyruvate Dehydrogenase Using Natural Lipoyl Domain Substrates (2001), Arch. Biochem. Biophys., 386, 123-135.
Organisms: Mammalia
Substrates and products: pyruvate + N-acetyl-GDLLAEIETDK(lipoyl)-ATIG-amide <=> ?; pyruvate + N-terminal lipoyl domain <=> ?
KM: 0.0248 mM for pyruvate; 0.052 mM for N-terminal lipoyl domain; 15 mM for N-acetyl-GDLLAEIETDK(lipoyl)-ATIG-amide
kcat: 5 s-1 for N-acetyl-GDLLAEIETDK(lipoylated)ATIG-amide; 26.3 s-1 for N-terminal lipoyl domain; 70 s-1 for N-terminal lipoyl domain (pyruvate dehydrogenase preparation with high activity)
Specific activity: 0.035 µmol/min/mg (pyruvate as substrate, pyruvate dehydrogenase preparation with high activity); 0.16 µmol/min/mg (N-terminal lipoyl domain as substrate, pyruvate dehydrogenase preparation with high activity)

Jung, H.I.; Cooper, A.; Perham, R.N. Identification of key amino acid residues in the assembly of enzymes into the pyruvate dehydrogenase complex of Bacillus stearothermophilus: a kinetic and thermodynamic analysis (2002), Biochemistry, 41, 10446-10453.
Organisms: Geobacillus stearothermophilus
Protein: enzyme is a component of the pyruvate dehydrogenase multienzyme complex
KM: kinetic and thermodynamic analysis
Variants: mutational analysis of key amino acid residues responsible for enzyme component assembly to the multienzyme complex using E3 component mutants, overview
Subunits: identification of key amino acid residues responsible for enzyme component assembly to the multienzyme complex, overview
Cloning: coexpression of the multienzyme complex components in Escherichia coli strain BL21(DE3)
Purification: recombinant multienzyme complex components from Escherichia coli strain BL21(DE3) to homogeneity
Names used: component of the pyruvate dehydrogenase multienzyme complex; pyruvate decarboxylase

Jiang, X.R.; Dryhurst, G. Inhibition of the alpha-ketoglutarate dehydrogenase and pyruvate dehydrogenase complexes by a putative aberrant metabolite of serotonin, tryptamine-4,5-dione (2002), Chem. Res. Toxicol., 15, 1242-1247.
Organisms: Rattus norvegicus
Protein: enzyme is in complex with alpha-ketoglutarate dehydrogenase
Natural substrates and products: pyruvate-supported mitochondrial respiration state 3
Substrates and products: pyruvate + CoA + NAD+ => acetyl-CoA + CO2 + NADH
Cofactors: NAD+; thiamine diphosphate
Metals and ions: Mg2+
Activators (+): ADP (stimulates)
Inhibitors (-): tryptamine-4,5-dione (inhibition is blocked by reduced glutathione or cysteine at large molar excess, ascorbate protects partially)
Localisation: microsome; mitochondrion
Source tissue: brain
pH optimum: 7.4 (assay at)
Temperature optimum: 30 °C (assay at)
Names used: PDHC (enzyme in complex with alpha-ketoglutarate dehydrogenase); pyruvate dehydrogenase complex (enzyme in complex with alpha-ketoglutarate dehydrogenase)

Hiromasa, Y.; Fujisawa, T.; Aso, Y.; Roche, T.E. Organization of the cores of the mammalian pyruvate dehydrogenase complex formed by E2 and E2 plus the E3-binding protein and their capacities to bind the E1 and E3 components (2004), J. Biol. Chem., 279, 6921-6933.
Organisms: Bos taurus
Protein: E1 component of the pyruvate dehydrogenase multienzyme complex
Natural substrates and products: E1 is bound to E2, both components of the pyruvate dehydrogenase multienzyme complex PDC, via the E1-binding B domain of E2, enzyme component organization in the pyruvate dehydrogenase multienzyme complex, regulatory role, overview
Localisation: mitochondrion
Source tissue: heart; kidney
Subunits: enzyme component organization and binding structures in the pyruvate dehydrogenase multienzyme complex, core is formed by compoenents E2 and E3, regulatory role

Strumilo, S.; Czygier, M.; Kondracikowska, J.; Dobrzyn, P.; Czerniecki, J. Kinetic and spectral investigation of allosteric interaction of coenzymes with 2-oxo acid dehydrogenase complexes (2002), J. Mol. Struct., 614, 221-226.
Organisms: Bos taurus
Protein: pyruvate dehydrogenase complex
Natural substrates and products: pyruvate + CoA + NAD+ => acetyl-CoA + CO2 + NADH
Cofactors: NAD+
Activators (+): thiamine diphosphate (exogenous addition activates, involved in conformational changes)
KM: kinetic study, reaction of pyruvate dehydrogenase complex; 0.0002 mM for pyruvate (2-oxoglutarate dehydrogenase complex, pH 7.6, 30°C, in presence of thiamine diphosphate, in presence of 2 mM Mn2+); 0.0006 mM for pyruvate (2-oxoglutarate dehydrogenase complex, pH 7.6, 30°C, in presence of thiamine diphosphate, in presence of 2 mM Ca2+); 0.0007 mM for pyruvate (2-oxoglutarate dehydrogenase complex, pH 7.6, 30°C, in absence of thiamine diphosphate, in presence of 2 mM Mn2+); 0.0016 mM for pyruvate (2-oxoglutarate dehydrogenase complex, pH 7.6, 30°C, in absence of thiamine diphosphate, in presence of 2 mM Ca2+); 0.004 mM for CoA (2-oxoglutarate dehydrogenase complex, pH 7.6, 30°C, in presence of thiamine diphosphate); 0.012 mM for CoA (2-oxoglutarate dehydrogenase complex, pH 7.6, 30°C, in absence of thiamine diphosphate); 0.023 mM for pyruvate (2-oxoglutarate dehydrogenase complex, pH 7.6, 30°C, in presence of thiamine diphosphate, without divalent cations); 0.033 mM for NAD+ (2-oxoglutarate dehydrogenase complex, pH 7.6, 30°C, in presence of thiamine diphosphate); 0.063 mM for pyruvate (2-oxoglutarate dehydrogenase complex, pH 7.6, 30°C, in absence of thiamine diphosphate and divalent cations); 0.07 mM for NAD+ (2-oxoglutarate dehydrogenase complex, pH 7.6, 30°C, in absence of thiamine diphosphate)
Source tissue: heart; myocardium
pH optimum: 7.6 (assay at)
Temperature optimum: 30 °C (assay at)
Purification: pyruvate dehydrogenase complex from ox heart, by PEG fractionation, ultracentrifugation, and gel filtration
Names used: PDC; pyruvate dehydrogenase complex

Sharma, N.; Okere, I.C.; Brunengraber, D.Z.; McElfresh, T.A.; King, K.L.; Sterk, J.P.; Huang, H.; Chandler, M.P.; Stanley, W.C. Regulation of pyruvate dehydrogenase activity and citric acid cycle intermediates during high cardiac power generation (2005), J. Physiol., 562, 593-603.
Organisms: Sus scrofa
Natural substrates and products: regulation of pyruvate dehydrogenase complex activity and citric acid cycle intermediates during high cardiac power generation, inhibition of fatty acid oxidation has a regulatory function, overview; pyruvate + CoA + NAD+ => acetyl-CoA + CO2 + NADH
Cofactors: NAD+
Activators (+): dobutamine (increases pyruvate dehydrogenase complex activity); enzyme complex activity is increased with high workload and energy expenditure in the myocardium
Specific activity: measurement of NADH/NAD+ and acetyl-CoA/CoA ratios, and citric acid cycle intermediates in blood and tissue, measurement of O2-uptake and fatty acid and glucose oxidation level
Localisation: mitochondrion
Source tissue: heart
Post-translational modification: phosphoprotein (regulation of pyruvate dehydrogenase complex activity through reversible phosphorylation)
Names used: PDH; pyruvate dehydrogenase complex

Jung, H.I.; Cooper, A.; Perham, R.N. Interactions of the peripheral subunit-binding domain of the dihydrolipoyl acetyltransferase component in the assembly of the pyruvate dehydrogenase multienzyme complex of Bacillus stearothermophilus (2003), Eur. J. Biochem., 270, 4488-4496.
Organisms: Geobacillus stearothermophilus
Variants: M131A (mutation in the peripheral subunit-binding domain of the E2 chain. Residue M131 makes a significant contribution to the binding of pyruvate decarboxylase E1. Mutation lowers the binding affinity for pyruvate decarboxylase E1 by almost 140fold); residues K136, K153, R146, S133 do not contribute to the interaction with pyruvate decarboxylase E1; R135A (mutation in the peripheral subunit-binding domain of the E2 chain, lowers the binding affinity for pyruvate decarboxylase E1 by almost 140fold); R135C (mutation in the peripheral subunit-binding domain of the E2 chain, plays an important part in the interaction with both pyruvate decarboxylase E1 and dihydrolipoyl dehydrogenase E3); R135K (mutant behaves almost like the wild-type); R156A (mutation in the peripheral subunit-binding domain of the E2 chain, lowers the binding affinity for pyruvate decarboxylase E1 by almost 19fold)

Koukourakis, M.I.; Giatromanolaki, A.; Sivridis, E.; Gatter, K.C.; Harris, A.L. Pyruvate dehydrogenase and pyruvate dehydrogenase kinase expression in non small cell lung cancer and tumor-associated stroma (2005), Neoplasia, 7, 1-6.
Organisms: Homo sapiens
Source tissue: carcinoma cell (non-small cell lung carcinoma); fibroblast
Application: medicine (enzyme/pyruvate dehydrogenase kinase dependent pathway is repressed in 73% of non-small cell lung carcinomas, which may be a key reason for hypoxia-inducible factor 1alpha stabilization and aerobic glycolysis. About half of enzyme-deficient carcinomas are not able to switch on the hypoxia-inducible factor 1alpha pathway, patients with these tumours have an excellent postoperative outcome. In contrast to cancer cells, fibroblasts in the tumour-supporting stroma exhibit an intense enzyme but reduced pyruvate dehydrogenase kinase 1 expression favoring maximum enzyme activity)

Liu, X.; Bisswanger, H. Interaction of thiamin diphosphate with phosphorylated and dephosphorylated mammalian pyruvate dehydrogenase complex (2005), Biol. Chem., 386, 11-18.
Organisms: Bos taurus
Substrates and products: pyruvate + CoA + NAD+ -> acetyl-CoA + CO2 + NADH
Cofactors: thiamine diphosphate (Km value 0.0034 mM for overall reaction)
Inhibitors (-): Fluoropyruvate (acts as substrate analogue, competitive); Pyruvamide (acts as substrate analogue, competitive)
Ki: 0.02 mM for Fluoropyruvate (pH 7.6, 30°C, overall reaction of complex); 0.02 mM for Pyruvamide (pH 7.6, 30°C, overall reaction of complex)
KM: 0.027 mM for pyruvate (pH 7.6, 30°C, catalytic subunit E1); 0.072 mM for pyruvate (pH 7.6, 30°C, overall reaction of complex)
Source tissue: heart

Nemeria, N.S.; Korotchkina, L.G.; Chakraborty, S.; Patel, M.S.; Jordan, F. Acetylphosphinate is the most potent mechanism-based substrate-like inhibitor of both the human and Escherichia coli pyruvate dehydrogenase components of the pyruvate dehydrogenase complex (2006), Bioorg. Chem., 34, 362-379.
Organisms: Escherichia coli, Homo sapiens
Substrates and products: pyruvate + acetylphosphinate + NAD+ -> (R)-acetoin + ? + NADH [Homo sapiens]; pyruvate + acetylphosphinate + NAD+ -> (S)-acetoin + ? + NADH [Escherichia coli]; pyruvate + CoA + NAD+ -> acetyl-CoA + CO2 + NADH [Escherichia coli, Homo sapiens]
Inhibitors (-): acetylmethylphosphinate (partially reversible tight-binding inhibitor, formation of a C2alpha-phosphinolactylthiamine diphosphate derivative involving H63 residue of enzyme) [Escherichia coli, Homo sapiens]; Acetylphosphinate (partially reversible tight-binding inhibitor, formation of a C2alpha-phosphinolactylthiamine diphosphate derivative involving H63 residue of enzyme) [Escherichia coli, Homo sapiens]
Ki: 0.000014 mM for Acetylphosphinate (pH 8.0, 30°C) [Homo sapiens]; 0.00076 mM for Acetylphosphinate (pH 8.0, 30°C) [Escherichia coli]; 0.00146 mM for acetylmethylphosphinate (pH 8.0, 30°C) [Homo sapiens]; 0.0033 mM for acetylmethylphosphinate (pH 8.0, 30°C) [Escherichia coli]
Variants: H63A (about 17% residual activity in assay using 2,6-dichlorophenolindophenol, only modest inhibition by acetylphosphinate and acetylmethylphosphinate) [Homo sapiens]

Smolle, M.; Prior, A.E.; Brown, A.E.; Cooper, A.; Byron, O.; Lindsay, J.G. A new level of architectural complexity in the human pyruvate dehydrogenase complex (2006), J. Biol. Chem., 281, 19772-19780.
Organisms: Homo sapiens
Subunits: analysis of architecture of enzyme subunits in pyruvate dehydrogenase complex. Complex contains 30 enzyme heterotetramers plus dihydrolipoamide acetyltransferase and dihydrolipoamide dehydrogenase multimers

Milne, J.L.; Wu, X.; Borgnia, M.J.; Lengyel, J.S.; Brooks, B.R.; Shi, D.; Perham, R.N.; Subramaniam, S. Molecular structure of a 9-MDa icosahedral pyruvate dehydrogenase subcomplex containing the E2 and E3 enzymes using cryoelectron microscopy (2006), J. Biol. Chem., 281, 4364-4370.
Organisms: Geobacillus stearothermophilus
Subunits: More analysis of pyruvate dehydrogenase core complex consisting of dihydrolipoyl acetyltransferase and dihydrolipoyl dehydrogenase enzymes and comparison with structure of enzyme complex with dihydrolipoyl acetyltransferase

Korotchkina, L.G.; Sidhu, S.; Patel, M.S. Characterization of testis-specific isoenzyme of human pyruvate dehydrogenase (2006), J. Biol. Chem., 281, 9688-9696.
Organisms: Homo sapiens
Protein: comparison of recombinant somatic cell-specific isoform PDH1 and testis-specific isoform PDH2
Substrates and products: pyruvate + CoA + NAD+ -> acetyl-CoA + CO2 + NADH
KM: 0.0226 mM for pyruvate (pH 7.0, 37°C, mutant S271A of isoform PDH2); 0.0258 mM for pyruvate (pH 7.0, 37°C, mutant S271E of isoform PDH2); 0.0263 mM for pyruvate (pH 7.0, 37°C, mutant S203A of isoform PDH2); 0.0359 mM for pyruvate (pH 7.0, 37°C, isoform PDH2); 0.0565 mM for pyruvate (pH 7.0, 37°C, mutant S203E of isoform PDH2); 0.0648 mM for pyruvate (pH 7.0, 37°C, isoform PDH1)
kcat: 26 s-1 for pyruvate (pH 7.0, 37°C, mutant S271E of isoform PDH2); 29.2 s-1 for pyruvate (pH 7.0, 37°C, mutant S203A of isoform PDH2); 32.6 s-1 for pyruvate (pH 7.0, 37°C, mutant S271A of isoform PDH2); 38.1 s-1 for pyruvate (pH 7.0, 37°C, mutant S203E of isoform PDH2); 66.1 s-1 for pyruvate (pH 7.0, 37°C, isoform PDH2); 69.9 s-1 for pyruvate (pH 7.0, 37°C, isoform PDH1)
Specific activity: 24.6 µmol/min/mg (pH 7.0, 37°C, isoform PDH2); 25.9 µmol/min/mg (pH 7.0, 37°C, isoform PDH1)
Source tissue: testis (testis-specific isoform PDH2)
Post-translational modification: phosphoprotein (regulation of activity by pyruvate dehydrogenase kinase isoenzymes. PDK2 has the highest activity for site S264 of PDH2, PDK3 has higher activity for site S271 than for site S264, and only PDK1 can phosphorylate site S203)
Variants: S203A (isoform PDH2, mutation of phosphorylation site); S203A/S271A (phosphorylation at remaining site S264 causes 96% inactivation); S203A/S64A (phosphorylation at remaining site S271 causes complete inactivation); S203E (isoform PDH2, mutation of phosphorylation site); S264A (isoform PDH2, mutation of phosphorylation site, no enzymic activity); S264E (isoform PDH2, mutation of phosphorylation site); S271A (isoform PDH2, mutation of phosphorylation site, no enzymic activity); S271E (isoform PDH2, mutation of phosphorylation site); S64A/S271A (phosphorylation at remaining site S203 causes 91% inactivation)
Subunits: the affinity of PDH2 for the PDH-binding domain of E2 of pyruvate dehydrogenase complex differs only modestly from that of PDH1, surface plasma resonance studies

Foth, B.J.; Stimmler, L.M.; Handman, E.; Crabb, B.S.; Hodder, A.N.; McFadden, G.I. The malaria parasite Plasmodium falciparum has only one pyruvate dehydrogenase complex, which is located in the apicoplast (2005), Mol. Microbiol., 55, 39-53.
Organisms: Plasmodium falciparum
Substrates and products: pyruvate + CoA + NAD+ -> acetyl-CoA + CO2 + NADH
Localisation: apicoplast relict plastid, fusion of two-part leader sequence of enzyme to green fluorescent protein confirms apicoplast localization
Storage: -20°C, presence of 50% glycerol, 10-20 mM beta-mercaptoethanol, stable for months
Organism: organism contains only one single enzyme complex

Jan, A.; Nakamura, H.; Handa, H.; Ichikawa, H.; Matsumoto, H.; Komatsu, S. Gibberellin regulates mitochondrial pyruvate dehydrogenase activity in rice (2006), Plant Cell Physiol., 47, 244-253.
Organisms: Oryza sativa
Inhibitors (-): gibberellin (modulates the activity of enzyme by regulating the expression of pyruvate dehydrogenase kinase1 and subsequently controlling plant growth and development)
Localisation: mitochondrion

Bradley, N.S.; Heigenhauser, G.J.; Roy, B.D.; Staples, E.M.; Inglis, J.G.; LeBlanc, P.J.; Peters, S.J. The acute effects of differential dietary fatty acids on human skeletal muscle pyruvate dehydrogenase activity (2008), J. Appl. Physiol., 104, 1-9.
Organisms: Homo sapiens
Substrates and products: pyruvate + CoA + NAD+ -> acetyl-CoA + CO2 + NADH
Cofactors: thiamine diphosphate
Inhibitors (-): PDH activity can be downregulated by an increase in dietary fat, attenuated PHD contributes to the preferential oxidation of n-6 poly unsaturated fatty acids during moderate-intensity exercis
Source tissue: skeletal muscle
Names used: PDHa

McFate, T.; Mohyeldin, A.; Lu, H.; Thakar, J.; Henriques, J.; Halim, N.D.; Wu, H.; Schell, M.J.; Tsang, T.M.; Teahan, O.; Zhou, S.; Califano, J.A.; Jeoung, N.H.; Harris, R.A.; Verma, A. Pyruvate dehydrogenase complex activity controls metabolic and malignant phenotype in cancer cells (2008), J. Biol. Chem., 283, 22700-22708.
Organisms: Homo sapiens
Substrates and products: pyruvate + CoA + NAD+ -> acetyl-CoA + CO2 + NADH
Cofactors: thiamine diphosphate
Inhibitors (-): pyruvate dehydrogenase complex inhibition occurs via enhanced expression of pyruvate dehydrogenase kinase-1, which results in inhibitory phosphorylation of the pyruvate dehydrogenase alpha subunit, knockdown of pyruvate dehydrogenase kinase-1 via short hairpin RNA lowers inhibitory PDHalpha phosphorylation
Source tissue: HNSCC cell; JHU-O22 cell; UM-SCC-22A cell; UM-SCC-22B cell
Names used: PDHalpha; pyruvate dehydrogenase alpha subunit

Gey, U.; Czupalla, C.; Hoflack, B.; Roedel, G.; Krause-Buchholz, U. Yeast pyruvate dehydrogenase complex is regulated by a concerted activity of two kinases and two phosphatases (2008), J. Biol. Chem., 283, 9759-9767.
Organisms: Saccharomyces cerevisiae, Saccharomyces cerevisiae BY4741
Substrates and products: pyruvate + CoA + NAD+ -> acetyl-CoA + CO2 + NADH [Saccharomyces cerevisiae, Saccharomyces cerevisiae BY4741]; pyruvate + lipoamide -> S-acetyldihydrolipoamide + CO2 [Saccharomyces cerevisiae, Saccharomyces cerevisiae BY4741]
Cofactors: NAD+ [Saccharomyces cerevisiae]; thiamine diphosphate [Saccharomyces cerevisiae]
Activators (+): PDC phosphatase II (dephosphorylates and reactivates phosphorylated Pda1p) [Saccharomyces cerevisiae]; protein Ppp1p (dephosphorylates and reactivates phosphorylated Pda1p) [Saccharomyces cerevisiae]
Inhibitors (-): PDC kinase II (phosphorylates and inactivates Pda1p) [Saccharomyces cerevisiae]; protein Pkp1p (phosphorylates and inactivates Pda1p) [Saccharomyces cerevisiae]
Localisation: mitochondrion [Saccharomyces cerevisiae]
Names used: Pda1p (alpha subunit of the pyruvate dehydrogenase complex) [Saccharomyces cerevisiae]

Yu, X.; Hiromasa, Y.; Tsen, H.; Stoops, J.K.; Roche, T.E.; Zhou, Z.H. Structures of the human pyruvate dehydrogenase complex cores: a highly conserved catalytic center with flexible N-terminal domains (2008), Structure, 16, 104-114.
Organisms: Homo sapiens
Substrates and products: in vivo there are 20-30 E1 molecules bound to each core of the mammalian PDC, the small binding domain of E2 in humans binds only to E1; pyruvate + CoA + NAD+ -> acetyl-CoA + CO2 + NADH
Cofactors: thiamine diphosphate
Subunits: heterotetramer (x-ray crystallography)
Names used: pyruvate dehydrogenase E1

Sidhu, S.; Gangasani, A.; Korotchkina, L.G.; Suzuki, G.; Fallavollita, J.A.; Canty, J.M.; Patel, M.S. Tissue-specific pyruvate dehydrogenase complex deficiency causes cardiac hypertrophy and sudden death of weaned male mice (2008), Am. J. Physiol. Heart Circ. Physiol., 295, H946-H952.
Organisms: Mus musculus
Substrates and products: pyruvate + CoA + NAD+ -> acetyl-CoA + CO2 + NADH
Cofactors: NAD+
Activators (+): pyruvate dehydrogenase phosphatase (PDC is dephosphorylated and to completely activated with pyruvate dehydrogenase phosphatase)
Source tissue: heart; skeletal muscle
Names used: PDC; pyruvate dehydrogenase complex (multienzyme complex composed of three catalytic components (pyruvate dehydrogenase, dihydrolipoamide acetyltransferase, and dihydrolipoamide dehydrogenase), one binding protein (dihydrolipoamide dehydrogenase-binding protein), and two regulatory enzymes (a family of pyruvate dehydrogenase kinases and a family of pyruvate dehydrogenase phosphatases))

Richards, J.G.; Sardella, B.A.; Schulte, P.M. Regulation of pyruvate dehydrogenase in the common killifish, Fundulus heteroclitus, during hypoxia exposure (2008), Am. J. Physiol. Regul. Integr. Comp. Physiol., 295, R979-R990.
Organisms: Fundulus heteroclitus
Protein: subspecies Fundulus heteroclitus heteroclitus
Substrates and products: pyruvate + CoA + NAD+ -> acetyl-CoA + CO2 + NADH
Cofactors: NAD+
Activators (+): pyruvate dehydrogenase phosphatase (activates PDH by dephosphorylation)
Inhibitors (-): pyruvate dehydrogenase kinase (deactivates PDH by phosphorylation)
Localisation: mitochondrion
Source tissue: brain; gill; heart; intestine; liver; muscle; spleen
Names used: PDH; pyruvate dehydrogenase

Castro, M.E.; Molina, R.C.; Diaz, W.A.; Pradenas, G.A.; Vasquez, C.C. Expression of Aeromonas caviae ST pyruvate dehydrogenase complex components mediate tellurite resistance in Escherichia coli (2009), Biochem. Biophys. Res. Commun., 380, 148-152.
Organisms: Aeromonas caviae, Aeromonas caviae ST
Natural substrates and products: pyruvate + CoA + NAD+ -> acetyl-CoA + CO2 + NADH [Aeromonas caviae, Aeromonas caviae ST]
Cofactors: NAD+ [Aeromonas caviae]
Cloning: expressed in Escherichia coli strain BW25113 [Aeromonas caviae]
Names used: E1 component of pyruvate dehydrogenase complex [Aeromonas caviae]

Ostergaard, E.; Moller, L.B.; Kalkanoglu-Sivri, H.S.; Dursun, A.; Kibaek, M.; Thelle, T.; Christensen, E.; Duno, M.; Wibrand, F. Four novel PDHA1 mutations in pyruvate dehydrogenase deficiency (2009), J. Inherit. Metab. Dis., 32, S235-S239.
Organisms: Homo sapiens
Natural substrates and products: pyruvate + CoA + NAD+ => acetyl-CoA + CO2 + NADH
Substrates and products: pyruvate + CoA + NAD+ => acetyl-CoA + CO2 + NADH
Cofactors: NAD+
Source tissue: fibroblast
Variants: M153V the mutant shows decreased PDH activity in fibroblasts, around 30% of mean control; the in-frame deletion mutant G143del and the 65 bp duplication mutant c.900-6_958dup65 show decreased PDH activity in fibroblasts, around 16% of mean control; Q206L the mutant shows decreased PDH activity in fibroblasts, around 52% of mean control
Names used: PDH; pyruvate dehydrogenase complex

Guitart, M.; Andreu, A.L.; Garcia-Arumi, E.; Briones, P.; Quintana, E.; Gomez-Foix, A.M.; Garcia-Martinez, C. FATP1 localizes to mitochondria and enhances pyruvate dehydrogenase activity in skeletal myotubes (2009), Mitochondrion, 9, 266-272.
Organisms: Homo sapiens
Substrates and products: pyruvate + CoA + NAD+ -> acetyl-CoA + CO2 + NADH
Cofactors: NAD+
Activators (+): fatty acid transport protein 1 (enhances mitochondrial pyruvate dehydrogenase activity)
Localisation: mitochondrion
Source tissue: myotube; skeletal muscle
Names used: PDH complex; PDH-E1 catalytic subunit; pyruvate dehydrogenase complex

Uhrig, R.G.; OLeary, B.; Spang, H.E.; MacDonald, J.A.; She, Y.M.; Plaxton, W.C. Coimmunopurification of phosphorylated bacterial- and plant-type phosphoenolpyruvate carboxylases with the plastidial pyruvate dehydrogenase complex from developing castor oil seeds (2008), Plant Physiol., 146, 1346-1357.
Organisms: Ricinus communis
Substrates and products: pyruvate + CoA + NAD+ -> acetyl-CoA + CO2 + NADH
Cofactors: NAD+
Localisation: plastid
Source tissue: seed
Names used: PDCp; plastidial pyruvate dehydrogenase complex

Pezzato, E.; Battaglia, V.; Brunati, A.; Agostinelli, E.; Toninello, A. Ca2+-independent effects of spermine on pyruvate dehydrogenase complex activity in energized rat liver mitochondria incubated in the absence of exogenous Ca2+ and Mg2+ (2009), Amino Acids, 36, 449-456.
Organisms: Rattus norvegicus
Natural substrates and products: pyruvate + CoA + NAD+ -> acetyl-CoA + CO2 + NADH
Cofactors: NAD+; thiamine diphosphate
Activators (+): the E1alpha subunit of PDC regulates the activity of the complex; spermine (in the absence of exogenous Ca2+ and Mg2+ and in the presence of EGTA, which favours the release of endogenous Ca2+, spermine is able to stimulate the activity of pyruvate dehydrogenase complex (maximum stimulation of about 140% at 0.5 mM after 30 min of incubation, at concentrations higher than 0.5 mM, spermine still stimulates PDC, when compared with the control, but shows a slight dose-dependent decrease). The interaction of spermine with PDC may also involve activation of pyruvate dehydrogenase kinase, resulting in an increase in E1alpha phosphorylation and consequently reduced stimulation of PDC at high polyamine concentrations)
Localisation: mitochondrion
Source tissue: liver
Names used: PDC; pyruvate dehydrogenase complex